# 3-(Hydrohydroxyphosphoryl)pyruvate
KEGG compound C06368
Also called: (Hydroxyphosphinyl)pyruvate; 3-Phosphinopyruvate

## Properties
  Formula: C3H5O5P
  Exact mass: 151.9875
  Mol weight: 152.04

## Reactions
  1-Carboxyvinyl carboxyphosphonate <=> 3-(Hydrohydroxyphosphoryl)pyruvate + CO2 (R05165, EC 2.7.8.23)
  Carboxyphosphonopyruvate <=> 3-(Hydrohydroxyphosphoryl)pyruvate + CO2 (R08869, EC 2.7.8.23)
  3-(Hydrohydroxyphosphoryl)pyruvate + Acetyl-CoA + H2O <=> 2-Phosphinomethylmalate + CoA (R08870, EC 2.3.3.18)

## Pathways
  Phosphonate and phosphinate metabolism (map00440)
  Biosynthesis of secondary metabolites (map01110)

## Cross-references
  PubChem: 8604
  ChEBI: 18007
  J-GLOBAL: J431.387I
